THI3 (SGD:S000002238)
Organism: Saccharomyces cerevisiae S288C
Type: Gene Ontology causal activity model

Annotated activities:
- THI3 has RNA polymerase II-specific DNA-binding transcription factor binding; input PDC2 [physical interaction: PMID 19013460]
- THI3 has RNA polymerase II-specific DNA-binding transcription factor binding; input THI2 [physical interaction: PMID 19013460]
- THI3 acts in positive regulation of thiamine biosynthetic process [mutant phenotype: PMID 16194233]
- THI3 acts in positive regulation of transcription by RNA polymerase II [mutant phenotype: PMID 16194233]
Other statements:
- THI3 (located in nucleus) [direct assay: PMID 16850348]